OptFlux repository model iMH805_775: Glutamate metabolism
Organism: Saccharomyces cerevisiae
21 reactions.

1. 1-pyrroline-5-carboxylate dehydrogenase, mitochondrial
   1-Pyrroline-5-carboxylate + 2 H2O + NAD+ <-> L-Glutamate + H+ + NADH  (mitochondrion)
   Evidence: PMID 387737

2. D1-pyrroline-5-carboxylate dehydrogenase, mitochondrial, EC 1.5.1.12
   L-Glutamate 5-semialdehyde + H2O + NADP+ <-> L-Glutamate + 2 H+ + NADPH  (mitochondrion)
   Evidence: PMID 387737

3. phosphoglucosamine mutase, EC 5.4.2.3
   D-Glucosamine 1-phosphate <-> D-Glucosamine 6-phosphate  (cytoplasm)
   Evidence: PMID 8174553

4. N-acetylglucosamine-6-phosphate synthase, EC 2.3.1.4
   Acetyl-CoA + D-Glucosamine 6-phosphate <-> N-Acetyl-D-glucosamine 6-phosphate + CoA + H+  (cytoplasm)
   Evidence: PMID 9867860

5. phosphoacetylglucosamine mutase, EC 5.4.2.3
   N-Acetyl-D-glucosamine 6-phosphate <-> N-Acetyl-D-glucosamine 1-phosphate  (cytoplasm)
   Evidence: PMID 8174553

6. UDP-N-acetylglucosamine diphosphorylase, EC 2.7.7.23
   N-Acetyl-D-glucosamine 1-phosphate + H+ + UTP <-> Diphosphate + UDP-N-acetyl-D-galactosamine  (cytoplasm)
   Evidence: PMID 9603950

7. chitin synthase, EC 2.4.1.16
   UDP-N-acetyl-D-galactosamine <-> Chitin (monomer) + H+ + UDP  (cytoplasm)
   Evidence: PMID 9760183

8. chitin deacetylase, EC 3.5.1.41
   Chitin (monomer) + H2O <-> Acetate + Chitosan + H+  (cytoplasm)

9. chitin deacetylase, EC 3.5.1.41
   Chitin (monomer) + H2O <-> Acetate + Chitosan + H+  (cytoplasm)

10. chitin synthase, EC 2.4.1.16
   UDP-N-acetyl-D-galactosamine <-> Chitin (monomer) + H+ + UDP  (cytoplasm)
   Evidence: PMID 9760183

11. chitin synthase, EC 2.4.1.16
   UDP-N-acetyl-D-galactosamine <-> Chitin (monomer) + H+ + UDP  (cytoplasm)
   Evidence: PMID 9760183

12. glucosamine-6-phosphate deaminase
   D-Glucosamine 6-phosphate + H2O <-> D-Fructose 6-phosphate + Ammonium  (cytoplasm)
   Evidence: PMID 369615

13. 4-aminobutyrate transaminase, EC 2.6.1.19
   4-Aminobutanoate + 2-Oxoglutarate <-> L-Glutamate + Succinic semialdehyde  (cytoplasm)
   Evidence: PMID 10590462

14. Glutamate Decarboxylase, EC 4.1.1.15
   L-Glutamate + H+ <-> 4-Aminobutanoate + CO2  (cytoplasm)
   Evidence: PMID 11031268

15. glutamate dehydrogenase (NAD), EC 1.4.1.2
   L-Glutamate + H2O + NAD+ <-> 2-Oxoglutarate + H+ + NADH + Ammonium  (cytoplasm)
   Evidence: PMID 14554197

16. glutamate dehydrogenase (NADP), EC 1.4.1.4
   2-Oxoglutarate + H+ + NADPH + Ammonium <-> L-Glutamate + H2O + NADP+  (cytoplasm)

17. glutamate synthase (NADH2), EC 1.4.1.14
   2-Oxoglutarate + L-Glutamine + H+ + NADH <-> 2 L-Glutamate + NAD+  (cytoplasm)
   Evidence: PMID 9657994

18. glutamate dehydrogenase (NADP), EC 1.4.1.4
   2-Oxoglutarate + H+ + NADPH + Ammonium <-> L-Glutamate + H2O + NADP+  (cytoplasm)

19. succinate-semialdehyde dehydrogenase (NADP), EC 1.2.1.16
   H2O + NADP+ + Succinic semialdehyde <-> 2 H+ + NADPH + Succinate  (cytoplasm)
   Evidence: PMID 11031268

20. glutathione oxidoreductase, EC 1.8.1.7
   Oxidized glutathione + H+ + NADPH <-> 2 Reduced glutathione + NADP+  (mitochondrion)
   Evidence: PMID 14672937

21. glutathione peroxidase, mitochondria
   2 Reduced glutathione + Hydrogen peroxide <-> Oxidized glutathione + 2 H2O  (mitochondrion)
   Evidence: PMID 12138088